EC 2.1.1.300: pavine N-methyltransferase

Reaction catalysed:
- (+-)-pavine + S-adenosyl-L-methionine = N-methylpavine + S-adenosyl-L-homocysteine + H(+)
Other names: PavNMT
Comments:
- The enzyme, isolated from the plant Thalictrum flavum, also methylates (R,S)-stylopine and (S)-scoulerine (11%) with lower activity (14% and 11%, respectively).
- Formerly EC 2.1.1.n14.
Class: Transferases (EC 2.-.-.-) > Transferring one-carbon groups (EC 2.1.-.-) > Methyltransferases (EC 2.1.1.-)
Rhea reactions: (+-)-pavine + S-adenosyl-L-methionine = N-methylpavine + S-adenosyl-L-homocysteine + H(+) (RHEA:39979); (S)-scoulerine + S-adenosyl-L-methionine = (S)-cis-N-methylscoulerine + S-adenosyl-L-homocysteine (RHEA:76051)
Pathways recorded on its proteins:
- Alkaloid biosynthesis (1)

Swiss-Prot proteins (1 in 1 organisms):
- Thalictrum flavum subsp. glaucum (Yellow meadow rue): PavNMT (C3SBW0)
